MNXR122399: RXN-8606.c

Reaction: diphosphate + (-)-cyperene = (2E,6E)-farnesyl diphosphate
Mass and charge balanced.
Compounds:
- diphosphate (MNXM11; chebi:33019), HO7P2, charge -3, SMILES [H]OP(=O)([O-])OP(=O)([O-])[O-]
- (-)-cyperene (MNXM728119; chebi:232787), C15H24, charge 0, SMILES CC1=C2C[C@H]3CC[C@@H](C)[C@]2(CC1)C3(C)C
- (2E,6E)-farnesyl diphosphate (MNXM1363833; chebi:175763), C15H25O7P2, charge -3, SMILES CC(C)=CCC/C(C)=C/CC/C(C)=C/COP(=O)([O-])OP(=O)([O-])[O-]
EC numbers: 4.2.3; 4.2.3.-

The same reaction in each source database:
- MetaCyc RXN-8606: (2E,6E)-farnesyl diphosphate => (-)-cyperene + diphosphate
- ModelSEED rxn25033 (RXN-8606.c): Farnesyldiphosphate = PPi + H+ + Cyperene
